Pathway figure: Cellular stress signaling and the unfolded protein response in retinal degeneration: mechanisms and therapeutic implications
Paper: Cellular stress signaling and the unfolded protein response in retinal degeneration: mechanisms and therapeutic implications. Todd McLaughlin, et al. Mol Neurodegener. 2022;17:25. PMC8962104, F2
Automatic matches of the figure's words to Homo sapiens gene names (unchecked): ROCK1, MYOC, AQP1, ATF4, MANF, TMCO1, OPTN, XBP1, BDNF

Caption: Implication of the UPR pathways in the pathogenesis of glaucoma. Left panel: Mutations of MYOC gene and other factors induces ER stress resulting in activation of the PERK/ATF4/CHOP pathway. Activation of this pathway leads to increased reactive oxygen species (ROS), inflammation, and DNA damage, promoting TM cell apoptosis. In addition, ATF4 increases TM stiffness contributing to reduced outflow of aqueous humor and increased IOP. Right panel: ER stress is induced by multiple factors, including mutations of genes such as TMCO1 and OPTN, increased IOP, ischemia, and others, in retinal ganglion cells (RGCs) during glaucoma. Activation of XBP1 increases expressions of ER chaperones and neurotrophic factors, such as brain derived neurotrophic factor (BDNF), p58IPK, and mesencephalic astrocyte-derived neurotrophic factor (MANF), reducing apoptosis of RGCs. Activation of ATF4/CHOP, mitochondrial dysfunction, and calcium dyshomeostasis, contribute to RGC cell death and degeneration
